mycophenolic acid acyl-glucuronide esterase
Rhea reaction RHEA:34179

Enzyme classification: EC 3.1.1.93, mycophenolic acid acyl-glucuronide esterase
Equation: mycophenolic acid O-acyl-beta-D-glucuronide + H2O = mycophenolate + D-glucuronate + H(+)
Left side:
- mycophenolic acid O-acyl-beta-D-glucuronide [mycophenolic acid O-acyl-glucuronide(1−)]: CHEBI:66982; formula C23H27O12, charge -1; SMILES COc1c(C)c2c(c(O)c1C/C=C(\C)CCC(=O)O[C@@H]1O[C@H](C(=O)[O-])[C@@H](O)[C@H](O)[C@H]1O)C(=O)OC2
- H2O [water]: CHEBI:15377; formula H2O, charge 0; SMILES O
Right side:
- mycophenolate: CHEBI:62932; formula C17H19O6, charge -1; SMILES COc1c(C)c2c(c(O)c1C/C=C(\C)CCC(=O)[O-])C(=O)OC2
- D-glucuronate [D-glucopyranuronate]: CHEBI:58720; formula C6H9O7, charge -1; SMILES O=C([O-])[C@H]1OC(O)[C@H](O)[C@@H](O)[C@@H]1O
- H(+) [hydron]: CHEBI:15378; formula H, charge 1; SMILES [H+]
Reaction SMILES (left to right): COC1=C(C)C2=C(C(=O)OC2)C(O)=C1C/C=C(\C)CCC(=O)O[C@@H]1O[C@H](C(=O)[O-])[C@@H](O)[C@H](O)[C@H]1O.[H]O[H]>>COC1=C(C)C2=C(C(=O)OC2)C(O)=C1C/C=C(\C)CCC(=O)[O-].O=C([O-])[C@H]1OC(O)[C@H](O)[C@@H](O)[C@@H]1O.[H+]
Status: approved, chemically balanced.
Gene Ontology function: GO:0102390 mycophenolic acid acyl-glucuronide esterase activity
Cross-references: MetaCyc RXN-13605; KEGG R10134

Enzymes curated in Swiss-Prot (5 proteins, 5 organisms):
- Homo sapiens (Human): ABHD10, Palmitoyl-protein thioesterase ABHD10, mitochondrial (Q9NUJ1; physiological direction left-to-right; experimental; PMID:22294686)
- Bos taurus (Bovine): ABHD10, Palmitoyl-protein thioesterase ABHD10, mitochondrial (Q5E9H9; physiological direction left-to-right; by similarity)
- Mus musculus (Mouse): Abhd10, Palmitoyl-protein thioesterase ABHD10, mitochondrial (Q6PE15; physiological direction left-to-right; by similarity)
- Pongo abelii (Sumatran orangutan) (Pongo pygmaeus abelii): ABHD10, Palmitoyl-protein thioesterase ABHD10, mitochondrial (Q5REX5; physiological direction left-to-right; by similarity)
- Rattus norvegicus (Rat): Abhd10, Palmitoyl-protein thioesterase ABHD10, mitochondrial (Q5I0K5; physiological direction left-to-right; by similarity)

Literature: PMID:22294686
